A biochemical reaction

Equation
ATP + GMP + L-Cysteine <=> 6-(L-Cystein-S-yl)-6-deoxy-5'-guanylate + AMP + Diphosphate

Name of this reaction: guanine nucleotide---L-cysteine ligase [6-(L-cysteinyl-S)-guanine nucleotide-forming]
KEGG reaction R13695

Enzymes
* guanine nucleotide---L-cysteine ligase (EC 6.2.2.4)

Comment
* two-step reaction (see R13693+R13694)
